MNXR123636: sterol 22-desaturase

Reaction: ergosta-5,7,22,24(28)-tetraen-3beta-ol + an oxidized flavin + 2 H2O = 5-dehydroepisterol + a reduced flavin + O2
Not balanced or not checked.
Compounds:
- ergosta-5,7,22,24(28)-tetraen-3beta-ol (MNXM1109; chebi:18249), C28H42O, charge 0, SMILES C=C(/C=C/[C@@H](C)[C@H]1CC[C@H]2C3=CC=C4C[C@@H](O)CC[C@]4(C)[C@H]3CC[C@]12C)C(C)C
- an oxidized flavin (MNXM729100; chebi:60531), C12H8N4O2*, charge -1, SMILES [*]N1C2=CC(C)=C(C)C=C2N=C2C(=O)[N-]C(=O)N=C21
- H2O (WATER; mnx:WATER), H2O, charge 0, SMILES [H]O[H]
- 5-dehydroepisterol (MNXM1370323; chebi:52972), C28H44O, charge 0, SMILES C=C(CC[C@@H](C)[C@H]1CC[C@H]2C3=CC=C4C[C@@H](O)CC[C@]4(C)[C@H]3CC[C@]12C)C(C)C
- a reduced flavin (MNXM728238; chebi:62787), C12H11N4O2*, charge 0, SMILES [*]N1C2=CC(C)=C(C)C=C2NC2=C1NC(=O)NC2=O
- O2 (MNXM735438; chebi:15379), O2, charge 0, SMILES O=O
EC numbers: 1.14.19.41 (sterol 22-desaturase)

The same reaction in each source database:
- MetaCyc RXN3O-227: ergosta-5,7,24(28)-trien-3beta-ol + dioxygen + a reduced [NADPH-hemoprotein reductase] => ergosta-5,7,22,24(28)-tetraen-3beta-ol + 2 H2O + an oxidized [NADPH-hemoprotein reductase]
